MNXR177003: RXN-7796.c

Reaction: Plant-Ceramides-I = Plant-Ceramides-II
Not balanced or not checked.
Compounds:
- Plant-Ceramides-I (MNXM680676; seedM:cpd27879), C19H38NO3*, charge 0, SMILES [*]C(=O)N[C@@H](CO)[C@H](O)CCCCCCCCCCCCCCC
- Plant-Ceramides-II (MNXM680677; seedM:cpd27880), C19H38NO3*, charge 0, SMILES [*]C(=O)N[C@@H](CO)[C@H](O)CCCCCCCCCCCCCCC

The same reaction in each source database:
- ModelSEED rxn24447 (RXN-7796.c): Plant-Ceramides-I = Plant-Ceramides-II
- ModelSEED rxn28369 (RXN-7796.r): Plant-Ceramides-I = Plant-Ceramides-II
